1-deoxy-D-xylulose 5-phosphate biosynthesis in Rhizobium etli (strain CIAT 652)

Class: Metabolic intermediate biosynthesis

Sub-pathway: 1-deoxy-D-xylulose 5-phosphate from D-glyceraldehyde 3-phosphate and pyruvate
Step 1 of 1: 1-deoxy-D-xylulose-5-phosphate synthase, gene dxs (RHECIAT_CH0001005), UniProt B3PS68, EC 2.2.1.7
  D-glyceraldehyde 3-phosphate + pyruvate + H(+) = 1-deoxy-D-xylulose 5-phosphate + CO2 [RHEA:12605]
  Cofactors: Mg(2+), thiamine diphosphate
  Function: Catalyzes the acyloin condensation reaction between C atoms 2 and 3 of pyruvate and glyceraldehyde 3-phosphate to yield 1-deoxy-D-xylulose-5-phosphate (DXP).
  Evidence for the pathway: by sequence model
